EIF5A hypusination in Schizosaccharomyces pombe (strain 972 / ATCC 24843) (Fission yeast)

Class: Protein modification

Member: Probable deoxyhypusine synthase, gene SPBC1271.04c, UniProt O94337, EC 2.5.1.46
  [eIF5A protein]-L-lysine + spermidine = [eIF5A protein]-deoxyhypusine + propane-1,3-diamine [RHEA:33299]
  Cofactors: NAD(+)
Member: Deoxyhypusine hydroxylase, gene lia1, UniProt Q9P6K9, EC 1.14.99.29
  [eIF5A protein]-deoxyhypusine + AH2 + O2 = [eIF5A protein]-hypusine + A + H2O [RHEA:14101]
  Cofactors: Fe(2+)
  Location: Cytoplasm. Nucleus
  Evidence for the pathway: by sequence model
